Organism: Homo sapiens
Source: DisGeNet, disease

Members (5):
- ABAT, ATXN7, CHRNB2, PMP22, TTPA

Category: Reflex, Acoustic, Abnormal